Reaction: Adenosyl-cobinamide phosphate + GTP = adenosylcob(III)inamide-GDP + diphosphate
Not balanced or not checked.
Compounds:
- Adenosyl-cobinamide phosphate (MNXM1092503; biggM:acap)
- GTP (MNXM1103553; chebi:37565), C10H12N5O14P3, charge -4, SMILES NC1=NC2=C(N=CN2[C@@H]2O[C@H](COP(=O)([O-])OP(=O)([O-])OP(=O)([O-])[O-])[C@@H](O)[C@H]2O)C(=O)N1
- adenosylcob(III)inamide-GDP (MNXM1101279; chebi:60487), C68H95CoN21O21P2, charge -1, SMILES CC1=C2N3[C@H]([C@H](CC(N)=O)[C@@]2(C)CCC(=O)NC[C@@H](C)OP(=O)([O-])OP(=O)([O-])OC[C@H]2O[C@@H](N4C=NC5=C4N=C(N)NC5=O)[C@H](O)[C@@H]2O)[C@]2(C)[N+]4=C(C(C)=C5[N+]6=C(C=C7[N+](=C1[C@@H](CCC(N)=O)C7(C)C)[Co-2]364C[C@H]1O[C@@H](N3C=NC4=C3N=CN=C4N)[C@H](O)[C@@H]1O)[C@@H](CCC(N)=O)[C@]5(C)CC(N)=O)[C@@H](CCC(N)=O)[C@]2(C)CC(N)=O
- diphosphate (MNXM11; chebi:33019), HO7P2, charge -3, SMILES [H]OP(=O)([O-])OP(=O)([O-])[O-]

The same reaction in each source database:
- BiGG: Adenosine-GDP-cobinamide + H+ + Diphosphate = GTP C10H12N5O14P3 + Adenosyl-cobinamide phosphate

Names: ACBIPGT 2

Source identifiers: BiGG ACBIPGT_2
MetaNetX MNXR154184
